Organism: Drosophila melanogaster

Receptors in cell-cell communication lists:
- CG3216: listed by FlyPhoneDB2; other; low rank; prediction
- Chsy: listed by FlyPhoneDB2; other; low rank; prediction
- N (Neurogenic locus Notch protein): listed by FlyPhoneDB2; NOTCH signaling pathway; high rank; annotation
- Nep2 (Neprilysin-2): listed by FlyPhoneDB2; other; low rank; prediction
- Nep5: listed by FlyPhoneDB2; other; low rank; prediction
- Nep6: listed by FlyPhoneDB2; other; low rank; prediction
- Nep7: listed by FlyPhoneDB2; other; low rank; prediction
- Nepl20: listed by FlyPhoneDB2; other; low rank; prediction
- Nepl21: listed by FlyPhoneDB2; other; low rank; prediction
- Ost48 (Dolichyl-diphosphooligosaccharide--protein glycosyltransferase 48 kDa subunit): listed by FlyPhoneDB2; other; low rank; prediction
- SsRbeta: listed by FlyPhoneDB2; other; low rank; prediction
- pip (Uronyl 2-sulfotransferase homolog pip): listed by FlyPhoneDB2; other; low rank; prediction
- sotv (Exostosin-2): listed by FlyPhoneDB2; other; low rank; prediction

Ligand: Delta
Protein name: Neurogenic locus protein delta